MNXR206961: reaction in the MetaNetX namespace

Reaction: ATP (MNXM3) + lipid A (E. coli) (MNXM4655) = ADP (MNXM40333) + lipid IVA (E. coli) (MNXM731760)
Not balanced or not checked.
Compounds:
- ATP (MNXM3; chebi:30616), C10H12N5O13P3, charge -4, SMILES NC1=NC=NC2=C1N=CN2[C@@H]1O[C@H](COP(=O)([O-])OP(=O)([O-])OP(=O)([O-])[O-])[C@@H](O)[C@H]1O
- lipid A (E. coli) (MNXM4655; chebi:134257), C94H174N2O25P2, charge -4, SMILES CCCCCCCCCCCCCC(=O)O[C@H](CCCCCCCCCCC)CC(=O)O[C@@H]1[C@@H](NC(=O)C[C@@H](CCCCCCCCCCC)OC(=O)CCCCCCCCCCC)[C@H](OC[C@H]2O[C@H](OP(=O)([O-])[O-])[C@H](NC(=O)C[C@H](O)CCCCCCCCCCC)[C@@H](OC(=O)C[C@H](O)CCCCCCCCCCC)[C@@H]2O)O[C@H](CO)[C@H]1OP(=O)([O-])[O-]
- ADP (MNXM40333; chebi:456216), C10H12N5O10P2, charge -3, SMILES NC1=NC=NC2=C1N=CN2[C@@H]1O[C@H](COP(=O)([O-])OP(=O)([O-])[O-])[C@@H](O)[C@H]1O
- lipid IVA (E. coli) (MNXM731760; chebi:58603), C68H126N2O23P2, charge -4, SMILES CCCCCCCCCCC[C@@H](O)CC(=O)N[C@H]1[C@H](OC[C@H]2O[C@H](OP(=O)([O-])[O-])[C@H](NC(=O)C[C@H](O)CCCCCCCCCCC)[C@@H](OC(=O)C[C@H](O)CCCCCCCCCCC)[C@@H]2O)O[C@H](CO)[C@@H](OP(=O)([O-])[O-])[C@@H]1OC(=O)C[C@H](O)CCCCCCCCCCC

The same reaction in each source database:
- VMH TDSK: ATP + Lipid A Disaccharide => h + ADP + 2,3,23-Tetrakis(beta-hydroxymyristoyl)-D-glucosaminyl-1,6-beta-D-glucosamine 1,4-bisphosphate
